Relations of Homo sapiens all-trans-retinol in HumanCyc, through Pathway Commons
Pathway Commons derived these pairs by rule from the database's reactions. Any PMIDs belong to those reactions, and may not test the pair.

all-trans-retinol is produced from acceptor; all-trans-13,14-dihydroretinol; all-trans-retinyl palmitate [PMID 8017323, 10769148, 16741517, 17603008, 18639528, 19181555 and 2 more].
all-trans-retinol is used to produce all-trans-retinal [PMID 1889753, 2935875, 3013304, 9228021, 9677409, 10329026 and 2 more].